Acyl-CoA-binding protein (gene DBI, UniProt P07108, HMDBP02371, locus 2q12-q21); also called ACBP, DBI, Diazepam-binding inhibitor, EP, Endozepine

Organism: Homo sapiens
Type: enzyme
General function: Involved in acyl-CoA binding
Specific function: Binds medium- and long-chain acyl-CoA esters with very high affinity and may function as an intracellular carrier of acyl-CoA esters. It is also able to displace diazepam from the benzodiazepine (BZD) recognition site located on the GABA type A receptor. It is therefore possible that this protein also acts as a neuropeptide to modulate the action of the GABA receptor
Domains: ACBP (PF00887)

Associated metabolites:
Palmityl-CoA; Heptadecanoyl CoA; Stearoyl-CoA; Eicosanoyl-CoA; Acetyl-CoA; Propionyl-CoA; Butyryl-CoA; Pentanoyl-CoA; Heptanoyl-CoA; Octanoyl-CoA; Nonanoyl-CoA; Decanoyl-CoA (n-C10:0CoA); Undecanoyl-CoA; Lauroyl-CoA; Tetracosanoyl-CoA; Crotonoyl-CoA; Glutaconyl-CoA; trans-2-Hexenoyl-CoA; (2E)-Octenoyl-CoA; (2E)-Decenoyl-CoA; (2E)-Tetradecenoyl-CoA; 3Z-dodecenoyl-CoA; (2E)-Dodecenoyl-CoA; Isobutyryl-CoA; 2-Methylhexanoyl-CoA; Isovaleryl-CoA; Pristanoyl-CoA; 2-Methylbutyryl-CoA; Acrylyl-CoA; (2E)-Hexadecenoyl-CoA; trans-Octadec-2-enoyl-CoA; Hexanoyl-CoA; Palmitaldehyde (PMID 17139284, 17016423, 10592235); Benzodiazepine

Gene Ontology:
Function: fatty acid binding; acyl-coa binding; binding; lipid binding

References:
PMID 15815621, PMID 15489334, PMID 19608861, PMID 18083107, PMID 12665801, PMID 3020548, PMID 2881742, PMID 16055366, PMID 3525533, PMID 1292782, PMID 7534063, PMID 17044054